Epimelibiose
KEGG glycan G10529
Also called: (Gal)1 (Man)1

[Properties]
Mass: 342.3
Composition: (Gal)1 (Man)1

[Reactions]
Epimelibiose + H2O <=> D-Mannose + D-Galactose (R06142, EC 3.2.1.22)

[Comment]
Same as: C05400

[Cross-references]
CCSD
GlyTouCan: G74990OY
JCGGDB: JCGG-STR015382
